MAPK8IP2: innate immunity interactions
Curated in InnateDB. Organism: Homo sapiens.

- MAPK8IP2 physically interacts with MAP2K7 (physical interaction). gst pull down, PMID 10756100; pull down, PMID 10756100; pull down, PMID 10490659